MNXR202924: reaction in the MetaNetX namespace

Reaction: a very-long-chain (3S)-hydroxyacyl-CoA = a very-long-chain (2E)-enoyl-CoA + H2O
Not balanced or not checked.

The same reaction in each source database:
- Rhea 78911: a very-long-chain (3S)-hydroxyacyl-CoA = a very-long-chain (2E)-enoyl-CoA + H2O
